Category: SLC35D
Organism: Homo sapiens
Source: UniProt family, subfamily

Members (3):
- SLC35D1, SLC35D2, SLC35D3